Organism: Geobacillus thermodenitrificans (strain NG80-2)

Member: Phosphoenolpyruvate carboxykinase (ATP), gene pckA (GTNG_2751), UniProt A4IRZ2, EC 4.1.1.49
  oxaloacetate + ATP = phosphoenolpyruvate + ADP + CO2 [RHEA:18617]
  Cofactors: Mn(2+)
  Location: Cytoplasm
  Evidence for the pathway: by sequence model
Member: Glucose-6-phosphate isomerase, gene pgi (GTNG_2877), UniProt A4ISB8, EC 5.3.1.9
  alpha-D-glucose 6-phosphate = beta-D-fructose 6-phosphate [RHEA:11816]
  Location: Cytoplasm
  Evidence for the pathway: by sequence model
Member: Triosephosphate isomerase, gene tpiA (GTNG_3005), UniProt A4ISP6, EC 5.3.1.1
  D-glyceraldehyde 3-phosphate = dihydroxyacetone phosphate [RHEA:18585]
  Location: Cytoplasm
  Evidence for the pathway: by sequence model

Pathway: gluconeogenesis (carbohydrate biosynthesis) in Geobacillus thermodenitrificans (strain NG80-2).
